Causal activity model. Organism: Saccharomyces cerevisiae S288C.

Other statements:
- TSR3 (located in peroxisome) [PMID 36164978]

Gene products: TSR3

Model: enabled by TSR3 Scer